ZBTB45
Organism: Homo sapiens
Identifier: Q96K62
Protein name: Zinc finger and BTB domain-containing protein 45

Regulation collected from pathway and interaction resources:
- Binding partners, no direction known: MED31 [HPRD, SPIKE; PMID 16169070]

Intercellular roles and location: intracellular